Susree2017 - Role of platelet count and inhibitors in blood coagulation (BioModels MODEL1808130001)

Mathematical model of blood coagulation that incorporates platelet binding sites.
Publication: A mathematical model for in vitro coagulation of blood: role of platelet count and inhibition | M. Susree, M. Anand | Sādhanā , 2/ 2017 , Volume 42 , Issue 3 , pages: 291-305 , DOI: 10.1007/s12046-017-0602-3 | Department of Chemical Engineering, Indian Institute of Technology, Hyderabad, Kandi, Sangareddy, India | A mechanistic model including the role of platelets is proposed for clot formation and growth in plasma in vitro. Initiation of clot formation is by the addition of tissue factor, and initiation via the intrinsic pathway is neglected. Activation of zymogens follows the extrinsic pathway cascade and reactions on platelet membranes are included. Platelet activation occurs due to thrombin and also due to other activated platelets. Inhibition of the active clotting factors is by ATIII and TFPI, whereas inhibition due to APC is not relevant in the conditions modeled. The model predictions matched existing data for thrombin production in synthetic plasma. The model predicts that inhibition of platelet-driven activation of platelets has a major effect on concentration of activated platelets in PRP, normal plasma and PPP. Inhibition of platelet activation by (other activated) platelets significantly delays thrombin production in PRP and normal plasma as compared to that by thrombin. Further, sensitivity analysis shows that the model is most sensitive to the activation of platelet membrane-bound factor X by the intrinsic tenase complex.

Format: SBML (L2V4)

Annotations: isVersionOf (1 statement); Gene Ontology blood coagulation; isDescribedBy (1 statement)